Pathway figure: Pathways of communication along the gut-microbiota-brain axis [279]
Paper: Navigating a challenging path: precision disease treatment with tailored oral nano-armor-probiotics. Anmei Chen, et al. J Nanobiotechnology. 2025;23(NA). PMC11786591, F20

Caption: Pathways of communication along the gut-microbiota-brain axis [279]. A complex interplay of epithelial, immune, and neural cell signaling networks is involved in sensing and communicating changes in microbial metabolites in the gut and the brain involving both circulatory and neural routes
